EC 2.7.1.106: glucose-1,6-bisphosphate synthase

Reaction catalysed:
- (2R)-3-phospho-glyceroyl phosphate + alpha-D-glucose 1-phosphate = alpha-D-glucose 1,6-bisphosphate + (2R)-3-phosphoglycerate + H(+)
Other names: glucose-1,6-bisphosphate synthetase; glucose 1,6-diphosphate synthase
Comments:
- alpha-D-glucose 6-phosphate can act as acceptor, forming alpha-D-glucose 1,6-bisphosphate.
Class: Transferases (EC 2.-.-.-) > Transferring phosphorus-containing groups (EC 2.7.-.-) > Phosphotransferases with an alcohol group as acceptor (EC 2.7.1.-)
Rhea reactions: (2R)-3-phospho-glyceroyl phosphate + alpha-D-glucose 1-phosphate = alpha-D-glucose 1,6-bisphosphate + (2R)-3-phosphoglycerate + H(+) (RHEA:16769); alpha-D-glucose 6-phosphate + (2R)-3-phospho-glyceroyl phosphate = alpha-D-glucose 1,6-bisphosphate + (2R)-3-phosphoglycerate + H(+) (RHEA:70911)

Swiss-Prot proteins (3 in 3 organisms):
- Homo sapiens (Human): PGM2L1 (Q6PCE3)
- Mus musculus (Mouse): Pgm2l1 (Q8CAA7)
- Pongo abelii (Sumatran orangutan) (Pongo pygmaeus abelii): PGM2L1 (Q5R979)
